Organism: Leuconostoc citreum (strain KM20)

Sub-pathway: N(2)-acetyl-L-ornithine from L-glutamate
Step 2 of 4: Acetylglutamate kinase, gene argB (LCK_01673), UniProt B1MWD1, EC 2.7.2.8
  N-acetyl-L-glutamate + ATP = N-acetyl-L-glutamyl 5-phosphate + ADP [RHEA:14629]
  Location: Cytoplasm
  Function: Catalyzes the ATP-dependent phosphorylation of N-acetyl-L-glutamate.
  Evidence for the pathway: by sequence model

Sub-pathway: carbamoyl phosphate from bicarbonate
Step 1 of 1: Carbamoyl phosphate synthase large chain, gene carB (LCK_00999), UniProt B1MZ74, EC 6.3.4.16, 6.3.5.5
  hydrogencarbonate + L-glutamine + 2 ATP + H2O = carbamoyl phosphate + L-glutamate + 2 ADP + phosphate + 2 H(+) [RHEA:18633]
  hydrogencarbonate + NH4(+) + 2 ATP = carbamoyl phosphate + 2 ADP + phosphate + 2 H(+) [RHEA:18029]
  Cofactors: Mg(2+), Mn(2+)
  Function: Large subunit of the glutamine-dependent carbamoyl phosphate synthetase (CPSase). CPSase catalyzes the formation of carbamoyl phosphate from the ammonia moiety of glutamine, carbonate, and phosphate donated by ATP, constituting the first step of 2 biosynthetic pathways, one leading to arginine and/or urea and the other to pyrimidine nucleotides. The large subunit (synthetase) binds the substrates ammonia (free or transferred from glutamine from the small subunit), hydrogencarbonate and ATP and carries out an ATP-coupled ligase reaction, activating hydrogencarbonate by forming carboxy phosphate which reacts with ammonia to form carbamoyl phosphate.
  Evidence for the pathway: by sequence model

Sub-pathway: L-arginine from L-ornithine and carbamoyl phosphate
Step 2 of 3: Argininosuccinate synthase, gene argG (LCK_01169), UniProt B1MZP4, EC 6.3.4.5
  L-citrulline + L-aspartate + ATP = 2-(N(omega)-L-arginino)succinate + AMP + diphosphate + H(+) [RHEA:10932]
  Location: Cytoplasm
  Evidence for the pathway: by sequence model
Step 3 of 3: Argininosuccinate lyase, gene argH (LCK_01168), UniProt B1MZP3, EC 4.3.2.1
  2-(N(omega)-L-arginino)succinate = fumarate + L-arginine [RHEA:24020]
  Location: Cytoplasm
  Evidence for the pathway: by sequence model

Pathway: L-arginine biosynthesis (amino-acid biosynthesis) in Leuconostoc citreum (strain KM20).
